Equation: ferruginol + reduced [NADPH--hemoprotein reductase] + O2 = salviol + oxidized [NADPH--hemoprotein reductase] + H2O + H(+)
Left side:
- ferruginol: CHEBI:78274; formula C20H30O, charge 0; SMILES CC(C)c1cc2c(cc1O)[C@@]1(C)CCCC(C)(C)[C@@H]1CC2
- reduced [NADPH--hemoprotein reductase]: GENERIC:11964; reactive part FMNH2 (CHEBI:57618)
- O2 [dioxygen]: CHEBI:15379; formula O2, charge 0; SMILES O=O
Right side:
- salviol: CHEBI:138944; formula C20H30O2, charge 0; SMILES CC(C)c1cc2c(cc1O)[C@@]1(C)C[C@@H](O)CC(C)(C)[C@@H]1CC2
- oxidized [NADPH--hemoprotein reductase]: GENERIC:11965; reactive part FMN (CHEBI:58210)
- H2O [water]: CHEBI:15377; formula H2O, charge 0; SMILES O
- H(+) [hydron]: CHEBI:15378; formula H, charge 1; SMILES [H+]
Reaction SMILES (left to right): [H][C@@]12CCC3=C(/C=C(O)\C(C(C)C)=C/3)[C@@]1(C)CCCC2(C)C.CC1=C(C)C=C2C(=C1)NC1=C(NC(=O)NC1=O)N2C[C@H](O)[C@H](O)[C@H](O)COP(=O)([O-])[O-].O=O>>[H][C@@]12CCC3=C(/C=C(O)\C(C(C)C)=C/3)[C@@]1(C)C[C@@H](O)CC2(C)C.CC1=C(C)C=C2C(=C1)/N=C1/C(=O)[N-]C(=O)N=C1N2C[C@H](O)[C@H](O)[C@H](O)COP(=O)([O-])[O-].[H]O[H].[H+]
Status: approved, chemically balanced.

Enzymes curated in Swiss-Prot (1 proteins, 1 organisms):
- Salvia pomifera (Apple sage): CYP71BE52 (A0A0S1TQ04; physiological direction left-to-right; experimental; PMID:26976595)

Literature: PMID:26976595

Enzyme classification: EC 1.14.14.62, salviol synthase
Cross-references: MetaCyc RXN-18882; KEGG R11974
Rhea entry RHEA:55436.
